Reaction: H(+) + ADP + Phosphoagmatine = agmatine + ATP
Mass and charge balanced.
Compounds:
- H(+) (MNXM1; mnx:PROTON), H, charge 1, SMILES [H+]
- ADP (MNXM40333; chebi:456216), C10H12N5O10P2, charge -3, SMILES NC1=NC=NC2=C1N=CN2[C@@H]1O[C@H](COP(=O)([O-])OP(=O)([O-])[O-])[C@@H](O)[C@H]1O
- Phosphoagmatine (MNXM736649; chebi:190391), C5H15N4O3P, charge 0, SMILES NCCCC/N=C(\N)NP(=O)(O)O
- agmatine (MNXM328; chebi:58145), C5H16N4, charge 2, SMILES NC(=[NH2+])NCCCC[NH3+]
- ATP (MNXM3; chebi:30616), C10H12N5O13P3, charge -4, SMILES NC1=NC=NC2=C1N=CN2[C@@H]1O[C@H](COP(=O)([O-])OP(=O)([O-])OP(=O)([O-])[O-])[C@@H](O)[C@H]1O

The same reaction in each source database:
- KEGG: ATP + Agmatine <=> ADP + Phosphoagmatine

Names: ATP:agmatine N4-phosphotransferase; agmatine kinase
EC numbers: 2.7.3.10 (agmatine kinase)
Source identifiers: KEGG R01417
MetaNetX MNXR147297
